YDR261W-A (SGD:S000007396)
GO-CAM causal activity model. Organism: Saccharomyces cerevisiae S288C.

Annotated activities:
- YDR261W-A has RNA binding [PMID 9582191]
- YDR261W-A acts in retrotransposition [PMID 9582191]
Other statements:
- YDR261W-A (located in retrotransposon nucleocapsid) [PMID 9582191]